Reaction: an (8Z,11Z,14Z,17Z)-eicosatetraenoyl-containing glycerolipid (MNXM146021) + 2 an oxidized b-type cytochrome (MNXM726594) + 2 H2O (WATER) = an (11Z,14Z,17Z)-icosatrienoyl-containing glycerolipid (MNXM146660) + 2 a reduced b-type cytochrome (MNXM726611) + O2 (MNXM735438)
Not balanced or not checked.
Compounds:
- an (8Z,11Z,14Z,17Z)-eicosatetraenoyl-containing glycerolipid (MNXM146021; chebi:90082), C20H31O*, charge 0, SMILES [*]C(=O)CCCCCC/C=C\C/C=C\C/C=C\C/C=C\CC
- an oxidized b-type cytochrome (MNXM726594; metacycM:Cytochromes-B-Oxidized), C34H30FeN4O4*, charge -1, SMILES [*][Fe-]123N4C5=CC6=[N+]1C(=CC1=C(C=C)C(C)=C(C=C7C(C)=C(CCC(=O)[O-])C(=[N+]72)C=C4C(CCC(=O)[O-])=C5C)N13)C(C)=C6C=C
- H2O (WATER; mnx:WATER), H2O, charge 0, SMILES [H]O[H]
- an (11Z,14Z,17Z)-icosatrienoyl-containing glycerolipid (MNXM146660; chebi:88253), C20H33O*, charge 0, SMILES [*]C(=O)CCCCCCCCC/C=C\C/C=C\C/C=C\CC
- a reduced b-type cytochrome (MNXM726611; metacycM:Cytochromes-B-Reduced), C34H30FeN4O4*, charge -2, SMILES [*][Fe-2]123N4C5=CC6=[N+]1C(=CC1=C(C=C)C(C)=C(C=C7C(C)=C(CCC(=O)[O-])C(=[N+]72)C=C4C(CCC(=O)[O-])=C5C)N13)C(C)=C6C=C
- O2 (MNXM735438; chebi:15379), O2, charge 0, SMILES O=O

The same reaction in each source database:
- MetaCyc: a [glycerolipid]-(11Z,14Z,17Z)-icosatrienoate + dioxygen + 2 a ferrocytochrome b5 + 2 H+ => a [glycerolipid]-(8Z,11Z,14Z,17Z)-icosatetraenoate + 2 H2O + 2 a ferricytochrome b5

Names: acyl-lipid (11-3)-desaturase
EC numbers: 1.14.19.4 (acyl-lipid (11-3)-desaturase)
Source identifiers: MetaCyc RXN-16101
MetaNetX MNXR119849
